Source: MetaCyc pathway diagram

Processes:
1. all-trans-hexaprenyl diphosphate + 4-hydroxybenzoate => diphosphate + 3-hexaprenyl-4-hydroxybenzoate
   catalysed by: hexaprenyl-diphosphate hexaprenyltransferase [mitochondrial inner membrane]
2. 2 a reduced adrenodoxin + O2 + 3-hexaprenyl-4-hydroxybenzoate + 2 H+ => 2 an oxidized adrenodoxin + 3,4-dihydroxy-5-all-trans-hexaprenylbenzoate + H2O
   catalysed by: YGR255C [mitochondrial matrix]
3. SAM + 3,4-dihydroxy-5-all-trans-hexaprenylbenzoate => H+ + SAH + 3-methoxy-4-hydroxy-5-all-trans-hexaprenylbenzoate
   catalysed by: hexaprenyldihydroxybenzoate methyltransferase [mitochondrial inner membrane]
4. H+ + 3-methoxy-4-hydroxy-5-all-trans-hexaprenylbenzoate => CO2 + 2-hexaprenyl-6-methoxyphenol
5. 2-hexaprenyl-6-methoxyphenol + H+ + O2 + NADPH => NADP+ + H2O + 2-methoxy-6-all trans-hexaprenyl-1,4-benzoquinol
6. SAM + 2-methoxy-6-all trans-hexaprenyl-1,4-benzoquinol => 6-methoxy-3-methyl-2-all-trans-hexaprenyl-1,4-benzoquinol + H+ + SAH
   catalysed by: 2-hexaprenyl-6-methoxy-1,4-benzoquinol methyltransferase
7. A(H2) + O2 + 6-methoxy-3-methyl-2-all-trans-hexaprenyl-1,4-benzoquinol => A + H2O + 3-demethylubiquinol-6
   catalysed by: 5-demethoxyubiquinol hydroxylase
8. SAM + 3-demethylubiquinol-6 => ubiquinol-6 + SAH + H+
   catalysed by: hexaprenyldihydroxybenzoate methyltransferase [mitochondrial inner membrane]

Pathway name: ubiquinol-6 biosynthesis (late decarboxylation)

Identifier: PWY3O-19
